Automatic matches of the figure's words to Homo sapiens gene names (unchecked): LSR, MAP2K1, MAP2K2, MAPK3, MAPK1, RPS6KA1, RPS6KA2, RPS6KA3, RPS6KA4, RPS6KA5, RPS6KA6, MMP2, MMP14

Caption: A schema of the function and role of LSR in endometrial cancer. LSR is highly expressed in endometrial cancer cells and regulates cell proliferation, invasion, and migration through the MEK/ERK signaling pathway and subsequent MT1-MMP and MMP2. By these mechanisms, LSR contributes to a poor prognosis of patients with endometrial cancer. The newly developed anti-LSR monoclonal antibody which exerted a significant antitumor effect in the xenograft mouse model has the potential to be a novel therapeutic agent for endometrial cancer
Paper: Anti-lipolysis-stimulated lipoprotein receptor monoclonal antibody as a novel therapeutic agent for endometrial cancer. Yoshikazu Nagase, et al. BMC Cancer. 2022;22:679. PMC9210735, F5
Pathway figure: Anti-lipolysis-stimulated lipoprotein receptor monoclonal antibody as a novel therapeutic agent for endometrial cancer
